CCR4-NOT mRNA deadenylase complex
Organism: Schizosaccharomyces pombe 972h-
Complex Portal accession: CPX-25774

Major cellular mRNA deadenylase complex, removing polyA tails that protect transcripts from degradation and promotes translation in the cytoplasm. The complex is linked to various cellular processes including bulk mRNA degradation, miRNA-mediated repression, translational repression during translational initiation, and general transcription regulation, potentially by promoting the resumption of elongation of arrested RNAPII when it encounters transcriptional blocks in vivo. The deadenylation and ubiquitinylation activities of the complex independently mediate gene repression, maintain heterochromatin integrity and ensure its efficient propagation within the mating type locus and at subtelomeres.

Gene Ontology: positive regulation of transcription elongation by RNA polymerase II (GO:0032968); nuclear-transcribed mRNA poly(A) tail shortening (GO:0000289); poly(A)-specific ribonuclease activity (GO:0004535); CCR4-NOT core complex (GO:0030015)

Components:
1. magnesium(2+) (CHEBI:18420)
2. manganese(2+) (CHEBI:29035)
3. zinc(2+) (CHEBI:29105)
4. not3 (General negative regulator of transcription subunit 3, UniProt O13870)
5. caf1 (Poly(A) ribonuclease pop2, UniProt O74856)
6. ccr4 (CCR4-Not complex 3'-5'-exoribonuclease subunit Ccr4, UniProt O74874)
7. not1 (General negative regulator of transcription subunit 1, UniProt P87112)
8. not2 (General negative regulator of transcription subunit 2, UniProt P87240)
9. SPAC16C9.04c (Putative general negative regulator of transcription C16C9.04c, UniProt Q09818)
10. rcd1 (Cell differentiation protein rcd1, UniProt Q92368)

EC: 3.1.13.4
Evidence: biological system reconstruction evidence based on inference from background scientific knowledge used in manual assertion (ECO:0005547)
References: PMID 37279920, PMID 27851962